Treat, carbamazepine
Key event 1354, AOP-Wiki

Level of organisation: Molecular
Downstream events: Binding to voltage-gated sodium channel

Part of:
- Molecular events lead to epilepsy (AOP 215, as key event)
- presynaptic neuron 1 activation to epilepsy (AOP 230, as key event)